MNXR166778: lupanine 17-hydroxylase (cytochrome c)

Reaction: 2 Fe(II)-[cytochrome c] (MNXM1090057) + 17-hydroxylupanine (MNXM1371829) = 2 Fe(III)-[cytochrome c] (MNXM1090881) + lupanine (MNXM1371490) + H2O (WATER)
Not balanced or not checked.
Compounds:
- Fe(II)-[cytochrome c] (MNXM1090057; rheaG:10350)
- 17-hydroxylupanine (MNXM1371829; chebi:64262), C15H25N2O2, charge 1, SMILES O=C1CCC[C@@H]2[C@H]3C[C@@H](CN12)[C@@H]1CCCC[NH+]1C3O
- Fe(III)-[cytochrome c] (MNXM1090881; rheaG:14399)
- lupanine (MNXM1371490; chebi:64261), C15H25N2O, charge 1, SMILES O=C1CCC[C@@H]2[C@H]3C[C@@H](CN12)[C@@H]1CCCC[NH+]1C3
- H2O (WATER; mnx:WATER), H2O, charge 0, SMILES [H]O[H]
EC numbers: 1.17.2.2 (lupanine 17-hydroxylase (cytochrome c))

The same reaction in each source database:
- Rhea 32643: lupanine + 2 Fe(III)-[cytochrome c] + H2O = 17-hydroxylupanine + 2 Fe(II)-[cytochrome c] + 2 H(+)
